Possible Homo sapiens genes, matched automatically to the figure's text: MYD88, NLRP3, IL1B
Possible Mus musculus genes, matched automatically to the figure's text: Myd88, Tlr4, Nlrp3

Caption: Putative route by which salidroside attenuates inflammatory reactions in liver IRI. The mechanisms involved in salidroside inhibition of hepatic IRI-induced inflammatory response through the roles of TLR-4/MyD88/NF-κB and TLR-4/NF-κB/NLRP3 inflammatory pathway.
Paper: Salidroside alleviates hepatic ischemia–reperfusion injury during liver transplant in rat through regulating TLR-4/NF-κB/NLRP3 inflammatory pathway. Yanyao Liu, et al. Sci Rep. 2022;12:13973. PMC9385636, F7
Pathway figure: Salidroside alleviates hepatic ischemia–reperfusion injury during liver transplant in rat through regulating TLR-4/NFKB/NLRP3 inflammatory pathway
